Pathway figure: Signaling pathways were regulated by HSAF
Paper: Transcriptomics Analysis of the Chinese Pear Pathotype of Alternaria alternata Gives Insights into Novel Mechanisms of HSAF Antifungal Activities. Feng He, et al. Int J Mol Sci. 2018 Jul;19(7):1841. PMC6073358, F9
Text mining of the figure suggests these Homo sapiens genes: GSK3B, CDK6, CDK4

Caption: Signaling pathways were regulated by HSAF. The heat graphs indicate fold change of related genes according to the ratio with Log2 FC. One square denotes one gene in related reaction and its color implies the gene’s expression level. The dotted arrows indicate uncertain pathways. The solid arrows indicate the known pathways. FC (Fold change of RPKM (HSAF)/RPKM (CK)), Sphingolipid signaling pathway: SPT: serine palmitoyltransferase, CerS: ceramide synthase, DEGS: sphingolipid 4-desaturase/C4-monooxygenase, PP2A: protein phosphatase 2A, GSK3β: glycogen synthase kinase 3 beta, BCL-2: apoptosis regulator. AMPK signaling pathway: CaMKK: calcium/calmodulin dependent protein kinase 2, AMPK: AMP-activated protein kinase, GS: glycogen synthase, AdipoR: adiponectin receptor, PFK-2: fructose-2, 6-biphosphatase 2.
